# Efgartigimod alfa (USAN/INN)
KEGG drug D11876
Also called: Efgartigimod alfa (genetical recombination) (JAN); Efgartigimod alfa-fcab; Vyvgart (TN)

Properties
* Formula: C2310H3554N602O692S14
* Exact mass: 51247.7506
* Mol weight: 51279.49
* Type: Peptide
* Sequence: DKTHTCPPCP APELLGGPSV FLFPPKPKDT LYITREPEVT CVVVDVSHED PEVKFNWYVD GVEVHNAKTK PREEQYNSTY RVVSVLTVLH QDWLNGKEYK CKVSNKALPA PIEKTISKAK GQPREPQVYT LPPSRDELTK NQVSLTCLVK GFYPSDIAVE WESNGQPENN YKTTPPVLDS DGSFFLYSKL TVDKSRWQQG NVFSCSVMHE ALKFHYTQKS LSLSPGK (Disulfide bridge: 6-6', 9-9', 41-101, 147-205, 41'-101', 147'-205')

Efficacy
* Autoimmune disease treatment

Diseases
* Generalized myasthenia gravis (AChR antibody positive)

Targets
* FCGRT

Classification
* Anatomical Therapeutic Chemical (ATC) classification > L ANTINEOPLASTIC AND IMMUNOMODULATING AGENTS > L04 IMMUNOSUPPRESSANTS > L04A IMMUNOSUPPRESSANTS > L04AL Neonatal fragment crystallizable receptor (FcRn) inhibitors > L04AL01 Efgartigimod alfa
* USP drug classification > Antimyasthenic Agents > Efgartigimod Alfa
* Therapeutic category of drugs in Japan > 6  Agents against pathologic organisms and parasites > 63  Biological preparations > 639  Miscellaneous > 6399  Others
* Target-based classification of drugs > Not elsewhere classified > Organismal systems > Immune system > FCGRT
* New drug approvals in the USA [br08319.html] > New molecular entities and new therapeutic biological products
* New drug approvals in Europe [br08329.html] > European public assessment reports (EPAR) authorised medicine
* New drug approvals in Japan [br08318.html] > Drugs with new active ingredients
* New drug approvals in the USA, Europe and Japan [br08328.html] > Approval dates by FDA, EMA and PMDA
* Pharmacogenomic biomarkers [br08341.html] > Germline mutations in genetic disorder treatments

Comment
* Treatment of IgG-driven autoimmune diseases
* Therapeutic category: 6399
* ATC code: L04AL01
* Product: D11876<JP/US>
* Product (mixture): D12684<JP/US>

Cross-references
* CAS: 1821402-21-4
* PubChem: 433774551
